Pathway figure: The potential effects of propionic acid on the citric acid cycle
Paper: Modulation of mitochondrial function by the microbiome metabolite propionic acid in autism and control cell lines. R E Frye, et al. Transl Psychiatry. 2016 Oct;6(10):e927. PMC5290345, F1

Caption: The potential effects of propionic acid on the citric acid cycle. (a) The citric acid cycle and associated electron transport chain complexes. The citric acid cycle is represented in the yellow circle with the enzymes of the cycle in blue ovals and the metabolites in black. The electron carriers derived from the citric acid cycle are represented in green ovals. These carriers are used by complex I and complex II of the electron transport chain (upper right corner) to produce energy. Complex V uses the energy produced by the electron transport chain to produce adenosine triphosphate (ATP), the energy carrier of the cell. (b) Predicted changes in citric acid cycle metabolism in the context of high propionic acid levels. Propionic acid uses a pathway that consumes acetyl-CoA to produce succinyl-CoA, an intermediate of the citric acid cycle. Thus, in the context of propionic acid, the first steps in the citric acid cycle may be bypassed and the production of nicotinamide adenine dinucleotide (NADH) may decrease. (c) 3-Nitropropionic acid (3NP), which could be generated from reactive nitrogen species interacting with propionic acid, inhibits succinic dehydrogenase, an important enzyme that produces a key energy carrier. This will not only decrease the production of flavin adenine dinucleotide (FADH2) but also the steps following, including malate dehydrogenase, another step that produces an electron carrier, NADH. This figure was adapted from Figures 1 and 2 in Frye et al.
